MNXR114711: reaction in the MetaNetX namespace

Reaction: iodide + 2-Methoxyorsellinate-[acp] = 5-Iodo-2-methoxyorsellinate-[acp]
Not balanced or not checked.

The same reaction in each source database:
- KEGG R11414: 2-Methoxyorsellinate-[acp] + Iodide <=> 5-Iodo-2-methoxyorsellinate-[acp]
